a bacteriochlorophyllide f (cpd37960) in ModelSEED biochemistry

formula C31H25MgN4O5R2, charge -1; SMILES *CC1=C(C=O)C2=[N+]3C1=Cc1c(*)c4c5[n]1[Mg-2]31[n]3c(c(C)c(C(C)O)c3=C2)=CC2=[N+]1C(=C5CC4=O)[C@@H](CCC(=O)[O-])[C@@H]2C

ChEBI 139237

Formed in:
- H2O + 2 S-Adenosyl-L-methionine + a bacteriochlorophyllide d <=> 2 L-Methionine + 2 H+ + 2 5'-Deoxyadenosine + a bacteriochlorophyllide f (rxn53971)
- a 7(1),7(1)-dihydroxybacteriochlorophyllide d <=> H2O + a bacteriochlorophyllide f (rxn53974)